Lipopolysaccharide biosynthesis in Haemophilus influenzae (strain PittEE)

Class: Bacterial outer membrane biogenesis

Member: 2-dehydro-3-deoxyphosphooctonate aldolase, gene kdsA (CGSHiEE_05365), UniProt A5UCE8, EC 2.5.1.55
  D-arabinose 5-phosphate + phosphoenolpyruvate + H2O = 3-deoxy-alpha-D-manno-2-octulosonate-8-phosphate + phosphate [RHEA:14053]
  Location: Cytoplasm
  Evidence for the pathway: by sequence model
Member: 3-deoxy-manno-octulosonate cytidylyltransferase, gene kdsB (CGSHiEE_03010), UniProt A5UB81, EC 2.7.7.38
  3-deoxy-alpha-D-manno-oct-2-ulosonate + CTP = CMP-3-deoxy-beta-D-manno-octulosonate + diphosphate [RHEA:23448]
  Location: Cytoplasm
  Function: Activates KDO (a required 8-carbon sugar) for incorporation into bacterial lipopolysaccharide in Gram-negative bacteria.
  Evidence for the pathway: by sequence model
